SynGO synapse annotation of Gnao1
Organism: Rattus norvegicus
Type: Gene Ontology causal activity model
Rationale: Figure 3b: Immunoelectron microscopic detection of synaptophysin and G protein α-subunits in parallel fiber synapses of the rat cerebellum. Immunogold signals for Gαo2 (gene GNAO1, isoform Gαo2) and Gαq/11 concentrate in the vesicle cluster of the presynaptic terminals. Individual immunogold-labeled SSVs are indicated by arrowheads.. Experimental description: Figure 3: "Immunoelectron microscopic detection of synaptophysin and G protein α-subunits in parallel fiber synapses of the rat cerebellum." antibody: "Mouse monoclonal antibodies against synaptobrevin II (clone 69.1) (Edelmann et al., 1995) and against Gαo2 (clone 101.1) and rabbit polyclonal antisera against synaptophysin (G96; Jahn et al., 1985) and the vesicular GABA transporter VGAT (Takamori et al., 2000b) were kindly provided by R. Jahn (MPI für Biophysikalische Chemie, Göttingen, Germany)"

Annotated activities:
1. activity of Gnao1 [electron microscopy, immunodetection assay: PMID 12837624]
   occurs in: synaptic vesicle membrane (part of parallel fiber to Purkinje cell synapse) [PMID 12837624]

Gene products: Gnao1